Shedding light on cell compartmentation in the candidate phylum Poribacteria by high resolution visualisation and transcriptional profiling
Shedding light on cell compartmentation in the candidate phylum Poribacteria by high resolution visualisation and transcriptional profiling. Martin T. Jahn, et al. Sci Rep. 2016;6:35860. PMC5087111, Figure 4

Vitamin B-12 transport by Ton-B dependent systems occurs closely to reactions of the 1,2-propanediol degradation pathway, which is confined by BMC-shell like proteins. BMC-A encoded proteins are shown in blue color. Proteins are localised based on prediction (all but the BMC-shell marker), microscopic evidence (of BMC, and ExbD*) and literature (TonB-dependent transport system, Pdu proteins). OM, outer membrane; CM, cytoplasmic membrane; TBDT, TonB-dependent transporter; hp, hypothetical protein; unchar.exo.sacch, uncharacterized protein exopolysaccharide synthesis. Propenediol degradation pathway and localization of Pdu proteins relative to BMC-shell is assumed based on characterized BMCs.
